Relations of Homo sapiens MIR4655 in Comparative Toxicogenomics Database, through Pathway Commons

MIR4655 is affected by cyclosporin A [PMID 27989131].